Organism: Homo sapiens
General function: Involved in signal transduction
Specific function: Has no enzymatic activity. May serve as a target for Rho, and interact with some cytoskeletal component upon Rho binding or relay a Rho signal to other molecules
Domains: PDZ (PF00595), HR1 (PF02185), BRO1 (PF03097)

## Associated metabolites
Guanosine triphosphate

## Gene Ontology
Component: cell part; intracellular
Function: protein binding; binding
Process: biological regulation; regulation of biological process; regulation of cellular process; signal transduction

## References
PMID 15489334, PMID 11572484

Protein: Rhophilin-1 (gene RHPN1, UniProt Q8TCX5, HMDBP08553, locus 8q24.3); also called GTP-Rho-binding protein 1